1-hexadecanoyl-2-(9Z)-octadecenoyl-3-octadecanoyl-sn-glycerol (cpd40897) in ModelSEED biochemistry

formula C55H104O6, charge 0; SMILES CCCCCCCC/C=C\CCCCCCCC(=O)O[C@H](COC(=O)CCCCCCCCCCCCCCC)COC(=O)CCCCCCCCCCCCCCCCC; InChIKey QXPXMOHHFYONAC-FEKLXSIDSA-N

Synonyms: 1-(hexadecanyloxy)-3-(octadecanoyloxy)propan-2-yl (9Z)-octadec-9-enoate; 1-(palmitoyloxy)-3-(stearoyloxy)propan-2-yl (9Z)-octadec-9-enoate; 1-Hexadecanoyl-2-(9Z-octadecenoyl)-3-octadecanoylglycerol; 1-Palmitoyl-2-oleoyl-3-stearoylglycerol; Glycerol 1-octadecanoate 2-(9Z-octadecenoate) 3-hexadecanoate; TAG(52:1); TG(16:0/18:1(9Z)/18:0); TG(16:0/18:1/18:0)

ChEBI 77623

Consumed in:
- H2O + 1-hexadecanoyl-2-(9Z)-octadecenoyl-3-octadecanoyl-sn-glycerol => H+ + Oleate + 1-hexadecanoyl-3-octadecanoyl-sn-glycerol (rxn51318)
- H2O + 1-hexadecanoyl-2-(9Z)-octadecenoyl-3-octadecanoyl-sn-glycerol => H+ + Palmitate + 2-(9Z-octadecenoyl)-3-octadecanoyl-sn-glycerol (rxn51319)
- H2O + 1-hexadecanoyl-2-(9Z)-octadecenoyl-3-octadecanoyl-sn-glycerol => H+ + ocdca + 1-Hexadecanoyl-2-(9Z-octadecenoyl)-sn-glycerol (rxn51320)